Reaction: 2 H+ + L-Phenylalanine + 2 NADPH + 2 O2 <-> 3 H2O + 2 NADP+ + CO2 + (E)-Phenylacetaldoxime (SABIO-RK)
MetaNetX Reaction: MNXR131736

Arabidopsis thaliana: phenylalanine N-monooxygenase (EC 1.14.14.40), CYP79A2 (Q9FLC8). Source: Cytochrome P450 CYP79A2 from Arabidopsis thaliana L. Catalyzes the conversion of L-phenylalanine to phenylacetaldoxime in the biosynthesis of benzylglucosinolate (PMID 10799553).
  - O2 + H+ + L-Phenylalanine + NADPH => CO2 + NADP+ + (E)-Phenylacetaldoxime + H2O; activated by Reduced glutathione; recombinant; pH 7.5, 26 °C; Km(L-Phenylalanine) 6.7e-06 M, Vmax 2.767e-10 mol s^-1 g^-1, concentration(NADPH) 0.004 M, concentration(Reduced glutathione) 0.003 M, kcat 0.004 s^-1, concentration(L-Phenylalanine) 0 to 3.3e-06 M